SynGO synapse annotation of Stx1a
Organism: Mus musculus
Type: Gene Ontology causal activity model
Rationale: This paper studies the function of Syntaxin 1A and Syntaxin 1B using conditional deletion of Stx1B on an Stx1A-null background. To circumvent problems with early lethality in Stx1A/1B double knock-out (DKO) and redundancy in single KO mice. Loss of Stx1 completely abolished fusion-competent vesicles and severely impaired vesicle docking. Partial SNARE complex assembly with the SNARE motif mutant Stx1AAV (A240V, V244A) was sufficient to rescue vesicle docking and neuronal survival but not neurotransmission 24/10/2017 Pim 1. The authors explain that there is functional redundancy between the Stx1A and Stx1B paralogs. Literal: "Investigation of Stx1 function in neurotransmitter release has been rendered impracticable in mammals for two main reasons: mutual compensatory effects of Stx1A and Stx1B (Fujiwara et al., 2006; Gerber et al., 2008; Arancillo et al., 2013; Zhou et al., 2013; Wu et al., 2015)" 2. Authors show that SV fusion is abolished in a cDKO animal. 3. From (1) and (2) it can be inferred that both Stx1A and Stx1B are involved in SV fusion. This is confirmed in part by the complete rescue by over expression of Stx1A in the cDKO animal. - Together, I created annotations for the Stx1A and Stx1B proteins - In section "Stx1 function in vesicle docking and fusion can be uncoupled" the authors show that Stx1A/B functions both docking and fusion. I agree to the less specific term 'synaptic vesicle exocytosis (GO:0016079)' selected by the author.. Experimental description: M&M: The generation of Stx1A KO (-/-), Stx1B Het (+/-), Stx1BFL/FL, and Munc18-1 KO mouse lines were described previously (Verhage et al., 2000; Gerber et al., 2008; Arancillo et al., 2013; Wu et al., 2015). Stx1A KO mice were intercrossed with Stx1B Het or Stx1BFL/FL to generate Stx1A/1B DKO or Stx1A/1B cDKO mouse lines, respectively.
Gene products: Stx1a

Annotated activities:
1. activity of Stx1a [PMID 27466336]
   part of: synaptic vesicle exocytosis (occurs in hippocampal formation) [PMID 27466336]